# Gal-alpha1->3(Fuc-alpha1->2)Gal-beta1->3GlcNAc-beta1->3LacCer + UDP <=> Fuc-alpha1->2Gal-beta1->3GlcNAc-beta1->3Gal-beta1->4Glc-beta1-1'Cer + UDP-alpha-D-galactose
KEGG reaction R05107

## Equation
Gal-alpha1->3(Fuc-alpha1->2)Gal-beta1->3GlcNAc-beta1->3LacCer + UDP <=> Fuc-alpha1->2Gal-beta1->3GlcNAc-beta1->3Gal-beta1->4Glc-beta1-1'Cer + UDP-alpha-D-galactose

## Compounds
  UDP (C00015, C9H14N2O12P2)
  UDP-alpha-D-galactose (C00052, C15H24N2O17P2)
  Gal-alpha1->3(Fuc-alpha1->2)Gal-beta1->3GlcNAc-beta1->3LacCer (C06130, C57H99N2O32R)
  Fuc-alpha1->2Gal-beta1->3GlcNAc-beta1->3Gal-beta1->4Glc-beta1-1'Cer (C06131, C51H89N2O27R)

## Substrate-product pairs
  UDP / UDP-alpha-D-galactose (RC00005)
  Gal-alpha1->3(Fuc-alpha1->2)Gal-beta1->3GlcNAc-beta1->3LacCer / Fuc-alpha1->2Gal-beta1->3GlcNAc-beta1->3Gal-beta1->4Glc-beta1-1'Cer (RC00049)
